Reaction: Beta alanylL alanine [side 1] + H(+) [side 1] + ADP [side 1] + phosphate [side 1] = Beta alanylL alanine [side 2] + ATP [side 1] + H2O [side 1]
Mass and charge balanced. Transport between compartments.
Compounds:
- Beta alanylL alanine (MNXM1092591; biggM:balaala)
- H(+) (MNXM1; mnx:PROTON), H, charge 1, SMILES [H+]
- ADP (MNXM40333; chebi:456216), C10H12N5O10P2, charge -3, SMILES NC1=NC=NC2=C1N=CN2[C@@H]1O[C@H](COP(=O)([O-])OP(=O)([O-])[O-])[C@@H](O)[C@H]1O
- phosphate (MNXM9; chebi:43474), HO4P, charge -2, SMILES [H]OP(=O)([O-])[O-]
- ATP (MNXM3; chebi:30616), C10H12N5O13P3, charge -4, SMILES NC1=NC=NC2=C1N=CN2[C@@H]1O[C@H](COP(=O)([O-])OP(=O)([O-])OP(=O)([O-])[O-])[C@@H](O)[C@H]1O
- H2O (WATER; mnx:WATER), H2O, charge 0, SMILES [H]O[H]

The same reaction in each source database:
- BiGG: ADP C10H12N5O10P2 [cytosol] + H+ [cytosol] + Phosphate [cytosol] + Beta alanylL alanine [cytosol] = ATP C10H12N5O13P3 [cytosol] + H2O H2O [cytosol] + Beta alanylL alanine [periplasm]

Names: Beta alanyl L alanine transport via ABC system periplasm

Source identifiers: BiGG BALAALAabcpp
MetaNetX MNXR154842
